# DISP mutation
KEGG variant 84976v1, Homo sapiens
Type: Loss of function
Gene: DISP1  protein dispatched homolog 1 isoform 1

## Variations
- mutations; OmimVar: 607502

## Networks
- HH signaling (nt06501)

## Diseases
- Holoprosencephaly (H00267)

## References
- Lavillaureix A et al. DISP1 deficiency: Monoallelic and biallelic variants cause a spectrum of midline craniofacial malformations. Genet Med 26:101126 (2024) doi:10.1016/j.gim.2024.101126
